RSC1 (SGD:S000003288)
Organism: Saccharomyces cerevisiae S288C
Type: Gene Ontology causal activity model

Annotated activities:
- RSC1 acts in nucleosome disassembly [direct assay: PMID 16492771]
- RSC1 acts in double-strand break repair [mutant phenotype: PMID 16024655]
- RSC1 acts in double-strand break repair via nonhomologous end joining [physical interaction: PMID 15870268]
- RSC1 acts in transcription elongation by RNA polymerase II [direct assay: PMID 17081996]
Other statements:
- RSC1 (active in chromatin) [direct assay: PMID 37812641]
- RSC1 (contributes to ATP-dependent activity, acting on DNA) [curator inference: PMID 10619019]
- RSC1 (part of RSC-type complex) [direct assay: PMID 10619019]